Curated chemical-gene interactions, Comparative Toxicogenomics Database
Organism: Homo sapiens

The compound results in increased expression of protein:
- NFE2L2 (PMID 29960846)

Effects on cell and tissue processes:
- the compound affects nitric oxide metabolic process, in Liver, Cell Line, Tumor (PMID 33408296)
- [the compound affects nitric oxide metabolic process] which results in increased abundance of and results in increased export of Nitrogen Oxides, in Liver, Cell Line, Tumor (PMID 33408296)
- the compound results in increased protein nitrosylation, in Hepatocytes, Cell Line, Tumor (PMID 29960846)
- [the compound results in increased protein nitrosylation] which results in increased expression of KEAP1 protein modified form, in Hepatocytes, Cell Line, Tumor (PMID 29960846)

Compound: (1-hydroxy-2-oxo-3-(N-methyl-3-aminopropyl)-3-methyl-3-aminopropyl)-3-methyl-1-triazene (MeSH C100973)
